Pathway: (R)-pantothenate biosynthesis
Organism: Mycobacterium bovis (strain ATCC BAA-935 / AF2122/97)

Class: Cofactor biosynthesis

Sub-pathway: (R)-pantoate from 3-methyl-2-oxobutanoate
Step 1 of 2: 3-methyl-2-oxobutanoate hydroxymethyltransferase, gene panB (BQ2027_MB2249), UniProt P0C2T4, EC 2.1.2.11
  (6R)-5,10-methylene-5,6,7,8-tetrahydrofolate + 3-methyl-2-oxobutanoate + H2O = 2-dehydropantoate + (6S)-5,6,7,8-tetrahydrofolate [RHEA:11824]
  Cofactors: Mg(2+)
  Location: Cytoplasm
  Function: Catalyzes the reversible reaction in which hydroxymethyl group from 5,10-methylenetetrahydrofolate is transferred onto alpha-ketoisovalerate to form ketopantoate.
  Evidence for the pathway: by sequence model

Sub-pathway: beta-alanine from L-aspartate
Step 1 of 1: Aspartate 1-decarboxylase, gene panD (BQ2027_MB3631C), UniProt P65661, EC 4.1.1.11
  L-aspartate + H(+) = beta-alanine + CO2 [RHEA:19497]
  Cofactors: pyruvate
  Location: Cytoplasm
  Evidence for the pathway: by sequence model

Sub-pathway: (R)-pantothenate from (R)-pantoate and beta-alanine
Step 1 of 1: Pantothenate synthetase, gene panC (BQ2027_MB3632C), UniProt P0A5R1, EC 6.3.2.1
  (R)-pantoate + beta-alanine + ATP = (R)-pantothenate + AMP + diphosphate + H(+) [RHEA:10912]
  Location: Cytoplasm
  Evidence for the pathway: by sequence model
